Pathway figure: ERBB activation modulates sensitivity to MEK1/2 inhibition in a subset of driver-negative melanoma
Paper: ERBB activation modulates sensitivity to MEK1/2 inhibition in a subset of driver-negative melanoma. Katherine E. Hutchinson, et al. Oncotarget. 2015 Sep 8;6(26):22348-22360. PMC4673168, F5
Automatic matches of the figure's words to Homo sapiens gene names (unchecked): AREG, BRAF, GRB2, NF1, KIT, MTOR, GNA11

Caption: A. Class I pan-negative melanomas are primarily driven by the MAPK pathway and express generally robust levels of the ERK1/2 phosphatase, DUSP4, but have no endogenously active ERBB receptors. Class I melanomas behave similarly to BRAF V600-mutant melanomas in that they are highly sensitive to MEK1/2 inhibition. B. Class II pan-negative melanomas are activated by ERBB receptors, which activate both MAPK and PI3K/AKT signaling, making them less susceptible to MEK1/2 inhibition than Class I melanomas, but more susceptible to combined inhibition of ERBBs and MEK1/2. A potential mechanism for the ERBB activity in Class II's is the relative lack of DUSP4 expression, presumably allowing ERK1/2-mediated transcription of ERBB ligands such as amphiregulin (AREG). C. This pie chart displays the breakdown of driver events that sustain melanoma. Our study has shown that 4 pan-negative melanomas display ERBB activation (25%), but only 3 of those (18.8%) were sensitive to ERBB inhibition which can be extrapolated to ~6% of all melanomas.
